1-(9Z-octadecenoyl)-2-(7Z,10Z,13Z,16Z,19Z-docosapentaenoyl)-sn-glycero-3-phospho-1D-myo-inositol + H2O = 2-(7Z,10Z,13Z,16Z,19Z-docosapentaenoyl)-sn-glycero-3-phospho-1D-myo-inositol + (9Z)-octadecenoate + H(+)
Rhea reaction RHEA:76971

Left side:
- 1-(9Z-octadecenoyl)-2-(7Z,10Z,13Z,16Z,19Z-docosapentaenoyl)-sn-glycero-3-phospho-1D-myo-inositol [1-oleoyl-2-(7Z,10Z,13Z,16Z,19Z-docosapentaenoyl)-sn-glycero-3-phospho-1D-myo-inositol(1−)]: CHEBI:195484; formula C49H82O13P, charge -1; SMILES CC/C=C\C/C=C\C/C=C\C/C=C\C/C=C\CCCCCC(=O)O[C@H](COC(=O)CCCCCCC/C=C\CCCCCCCC)COP(=O)([O-])O[C@@H]1[C@H](O)[C@H](O)[C@@H](O)[C@H](O)[C@H]1O
- H2O [water]: CHEBI:15377; formula H2O, charge 0; SMILES O
Right side:
- 2-(7Z,10Z,13Z,16Z,19Z-docosapentaenoyl)-sn-glycero-3-phospho-1D-myo-inositol [2-(7Z,10Z,13Z,16Z,19Z-docosapentaenoyl)-sn-glycero-3-phospho-1D-myo-inositol(1−)]: CHEBI:195486; formula C31H50O12P, charge -1; SMILES CC/C=C\C/C=C\C/C=C\C/C=C\C/C=C\CCCCCC(=O)O[C@H](CO)COP(=O)([O-])O[C@@H]1[C@H](O)[C@H](O)[C@@H](O)[C@H](O)[C@H]1O
- (9Z)-octadecenoate [oleate]: CHEBI:30823; formula C18H33O2, charge -1; SMILES CCCCCCCC/C=C\CCCCCCCC(=O)[O-]
- H(+) [hydron]: CHEBI:15378; formula H, charge 1; SMILES [H+]
Reaction SMILES (left to right): CC/C=C\C/C=C\C/C=C\C/C=C\C/C=C\CCCCCC(=O)O[C@H](COC(=O)CCCCCCC/C=C\CCCCCCCC)COP(=O)([O-])O[C@@H]1[C@H](O)[C@H](O)[C@@H](O)[C@H](O)[C@H]1O.[H]O[H]>>CC/C=C\C/C=C\C/C=C\C/C=C\C/C=C\CCCCCC(=O)O[C@H](CO)COP(=O)([O-])O[C@@H]1[C@H](O)[C@H](O)[C@@H](O)[C@H](O)[C@H]1O.CCCCCCCC/C=C\CCCCCCCC(=O)[O-].[H+]
Status: approved, chemically balanced.
Gene Ontology function: GO:0008970 glycerophospholipid phospholipase A1 activity
Specific form of: a 1,2-diacyl-sn-glycero-3-phospho-(1D-myo-inositol) + H2O = a 2-acyl-sn-glycero-3-phospho-D-myo-inositol + a fatty acid + H(+) (RHEA:35263)

Enzymes curated in Swiss-Prot (3 proteins, 3 organisms):
- Bos taurus (Bovine): DDHD1, Phospholipase DDHD1 (O46606; physiological direction left-to-right; by similarity)
- Homo sapiens (Human): DDHD1, Phospholipase DDHD1 (Q8NEL9; physiological direction left-to-right; curator inference; PMID:37189713)
- Mus musculus (Mouse): Ddhd1, Phospholipase DDHD1 (Q80YA3; physiological direction left-to-right; curator inference; PMID:37189713)

Literature: PMID:37189713
